Operon: gudPXD
Species: Escherichia coli K-12 MG1655
Database: RegulonDB 14.5
Location: 2918045-2922100, reverse strand
Promoter sequences: the transcription start is the capital letter

Genes in order:
1. gudP (b2789): galactarate/D-glucarate transporter GudP
2. gudX (b2788): glucarate dehydratase-related protein
3. gudD (b2787): D-glucarate dehydratase

Transcription units:
- gudP, gudX, gudD, from promoter gudPp; activated by CdaR. Weak evidence, PMID 10762278, 31964733.
